Enzyme: acyl-homoserine-lactone acylase
EC 3.5.1.97
Class: Hydrolases > Acting on carbon-nitrogen bonds, other than peptide bonds > In linear amides
Systematic name: N-acyl-L-homoserine-lactone amidohydrolase
Also called: acyl-homoserine lactone acylase; AHL-acylase; AiiD; N-acyl-homoserine lactone acylase; PA2385 protein; quorum-quenching AHL acylase; quorum-quenching enzyme; QuiP

## Reaction
  an N-acyl-L-homoserine lactone + H2O = L-homoserine lactone + a carboxylate

## Reactions in KEGG
  N-Acyl-L-homoserine lactone + H2O <=> L-Homoserine lactone + Carboxylate (R09646)

## Substrates
  N-acyl-L-homoserine lactone; H2O

## Products
  L-homoserine lactone; carboxylate

## Comment
  Acyl-homoserine lactones (AHLs) are produced by a number of bacterial species and are used by them to regulate the expression of virulence genes in a process known as quorum-sensing. Each bacterial cell has a basal level of AHL and, once the population density reaches a critical level, it triggers AHL-signalling which, in turn, initiates the expression of particular virulence genes. Plants or animals capable of degrading AHLs would have a therapeutic advantage in avoiding bacterial infection as they could prevent AHL-signalling and the expression of virulence genes in quorum-sensing bacteria. This quorum-quenching enzyme removes the fatty-acid side chain from the homoserine lactone ring of AHL-dependent quorum-sensing signal molecules. It has broad specificity for AHLs with side changes ranging in length from 11 to 14 carbons. Substituents at the 3'-position, as found in N-(3-oxododecanoyl)-L-homoserine lactone, do not affect this activity.

## Orthologs
  acyl-homoserine-lactone acylase (pvdQ, quiP, K07116)

## History
  EC 3.5.1.97 created 2007

## References
  Lin YH et al. Acyl-homoserine lactone acylase from Ralstonia strain XJ12B represents a novel and potent class of quorum-quenching enzymes. Mol Microbiol 47:849-60 (2003) PMID:12535081
  Sio CF et al. Quorum quenching by an N-acyl-homoserine lactone acylase from Pseudomonas aeruginosa PAO1. Infect Immun 74:1673-82 (2006) PMID:16495538
